Regulon: Phr regulon
Organism: Methanobrevibacter smithii ATCC 35061
Source: RegPrecise 3
Regulator type: Transcription factor
Regulation mode: repressor
Size: 4 genes in 2 operons
Method: comparative genomics reconstruction; positions are relative to the first gene's start codon
Biological process: Heat shock response
Regulator family: ArsR
Regulator locus tag: Msm_1107
Regulog: Phr - Methanobacteriales

Regulated operons:
Operon grpE-dnaK-dnaJ
  Site: TTATATAACTTTTTGTTACTATA at -217 (score 6.2)
  grpE (Msm_1108): Heat shock protein GrpE
  dnaK (Msm_1109): Chaperone protein DnaK
  dnaJ (Msm_1110): Chaperone protein DnaJ
Operon phr
  Site: TATAGTAACAAAAAGTTATATAA at -46 (score 6.2)
  phr (Msm_1107): Heat shock response regulator Phr, ArsR family
